cinnamaldehyde
Drosophila melanogaster, Comparative Toxicogenomics Database, MeSH C012843

Cinnamaldehyde results in decreased activity of protein:
- trpl (PMID 19135721)
